T-box(Ile) regulon
Lactococcus lactis subsp. lactis Il1403, RegPrecise 3

Biological process: Amino acid metabolism
Effector: Ile-tRNA
Regulator family: RF00230
Regulog: T-box(Ile) - Streptococcaceae
Regulator type: RNA regulatory element
Size: 1 genes in 1 operons
Method: comparative genomics reconstruction; positions are relative to the first gene's start codon

Regulated operons:
Operon ileS
  Element: TCTAAAGTTACTGAC... at -219 (score 54.2)
  ileS (L0350): Isoleucyl-tRNA synthetase (EC 6.1.1.5)
